Exosome complex, DIS3 variant
Organism: Homo sapiens
Complex Portal accession: CPX-593
Also called: Nuclear exosome complex, RRP44 variant
Assembly: Heterodecamer

3-prime to 5-prime exo- and endoribonuclease complex that is involved in RNA maturation and degradation which include the removal of unstable and aberrant transcripts and may also regulate the levels of specific transcripts in response to environmental factors. Restricted to processing linear and circular single-stranded RNAs only. RNAs with complex secondary structures, particularly at the 3-prime end of the molecule, may have to be unwound or pre-processed by co-factors prior to entering the complex. Although some RNAs may be targeted directly to the catalytic subunit, the majority of substrates enter the barrel-like structure of the exosome through a pore at the centre of the cap and are threaded through the central channel in a 3-prime to 5-prime orientation. The ribonuclease activity of the catalytic subunit facilitates the degradation process. A number of different exosome variants exist in the cell that are distinguished by the inclusion of their respective catalytic subunit(s): the main cytoplasmic exosome with DIS3L (CPX-592) or DIS3L and EXOSC10 (CPX-600), the main nuclear exosome with DIS3 and EXOSC10 (CPX-476), the nucleolar exosome with EXOSC10 (CPX-591) and a rare variant found in both, the nucleus and cytosol, (this complex).

Properties: The RNA exosome contains a catalytically inactive but evolutionarily conserved core complex of 9 subunits (Exo-9). This barrel-shaped Exo-9 is formed by a hexameric ring of RNase PH domain-containing subunits EXOSC4 (RRP41) - EXOSC9 (RRP45), EXOSC5 (RRP46) - EXOSC8 (RRP43) and EXOSC6 (MTR3) - EXOSC7 (RRP42), and a peripheral cap consisting of S1 domain-containing components EXOSC1 (CSL4), EXOSC2 (RRP4) and EXOSC3 (RRP40) located on the top of the ring structure. Exo-9 has no exoribonuclease activity although an active site created in the binding surface of EXOSC4-EXOSC9 may provide very low phosphorolytic activity. Exo-9 facilitates the binding and presentation of RNA for ribonucleolysis and serves as a scaffold for the association with the catalytic subunit. Full ribonuclease activity is only achieved when DIS3 (RRP44) binds to the base of Exo-9. Manganese(2+) (Mn2+, CHEBI:29035) may replace Mg2+ as cofactor.

Gene Ontology: nucleus (GO:0005634); endoribonuclease activity, producing 5'-phosphomonoesters (GO:0016891); cytosol (GO:0005829); 3'-5'-exoribonuclease activity (GO:0000175); RNA processing (GO:0006396); RNA binding (GO:0003723); exosome (RNase complex) (GO:0000178); RNA catabolic process (GO:0006401)

Components:
1. magnesium(2+) (CHEBI:18420), 2 copies
2. EXOSC9 (Exosome complex component RRP45, UniProt Q06265), 1 copy
3. EXOSC2 (Exosome complex component RRP4, UniProt Q13868), 1 copy
4. EXOSC7 (Exosome complex component RRP42, UniProt Q15024), 1 copy
5. EXOSC6 (Exosome complex component MTR3, UniProt Q5RKV6), 1 copy
6. EXOSC8 (Exosome complex component RRP43, UniProt Q96B26), 1 copy
7. EXOSC4 (Exosome complex component RRP41, UniProt Q9NPD3), 1 copy
8. EXOSC5 (Exosome complex component RRP46, UniProt Q9NQT4), 1 copy
9. EXOSC3 (Exosome complex component RRP40, UniProt Q9NQT5), 1 copy
10. DIS3 (Exosome complex exonuclease RRP44, UniProt Q9Y2L1), 1 copy
11. EXOSC1 (Exosome complex component CSL4, UniProt Q9Y3B2), 1 copy

Disease: Pontocerebellar hypoplasia type 1 (PCH1) [MONDO:0016396]: a clinically and genetically heterogeneous group of autosomal recessive disorders with a prenatal onset characterized by diffuse muscular atrophy secondary to pontocerebellar hypoplasia and spinal cord anterior horn cell degeneration resulting in early death.; Linked with autoimmune diseases, spinal muscular atrophy and multiple myeloma.
EC: 3.1.26, 3.1.13
Reactome: R-HSA-429971
PDB structures: 2nn6
Evidence: biological system reconstruction evidence based on inference from background scientific knowledge used in manual assertion (ECO:0005547)
References: PMID 20531386, PMID 17174896, PMID 26726035, PMID 23352926, PMID 24525139, PMID 23910895